Automatic matches of the figure's words to Homo sapiens gene names (unchecked): TPK1

Caption: Simplified model for CO2-induced stomatal movements in Arabidopsis. CO2 enters guard cells through PIP2;1, and likely other aquaporins and perhaps also passively. It is then converted into bicarbonate () via the action of ßCA4 at the plasma membrane and ßCA1. MPK4/12, HT1, and CBC1/2 are proposed to function in a signaling pathway, but the detailed mechanisms and whether they act in the same pathway remain unknown (dashed lines indicate need for more research and possible intermediate steps). CBC1 and CBC2 function at the convergence of blue light signaling and low CO2-induced stomatal opening pathways in guard cells. By interacting and phosphorylating the VK channel TPK1 at the tonoplast, KIN7 favors the exit of K+ cations that are crucial for stomatal closure. GHR1 interacts with SLAC1 at the plasma membrane, thereby positively triggering the export of anions. It is hypothesized that GHR1 could act as a scaffolding protein, potentially bringing important components around SLAC1. Anion export via the action of both S-type (SLAC1) and R-type (QUAC1) anion channels is required for stomatal closure in response to elevated CO2. Red arrows = inhibition; blue arrows = activation.
Paper: Deep dive into CO2-dependent molecular mechanisms driving stomatal responses in plants. Guillaume Dubeaux, et al. Plant Physiol. 2021 Dec;187(4):2032-2042. PMC8644143, F1
Pathway figure: Deep dive into CO2-dependent molecular mechanisms driving stomatal responses in plants
